#  histidinol-phosphate aminotransferase 	 (Histidinol-phosphate aminotransferase, hisC, UniProt P06986)

Organism: Escherichia coli K-12
EC: 2.6.1.9
Copies in the complex: 2

## Function
Involved in transferase activity. L-histidinol phosphate + 2-oxoglutarate = 3- (imidazol-4-yl)-2-oxopropyl phosphate + L-glutamate.

## Reactions catalysed
Imidazole acetol-phosphate + L-Glutamic acid => Oxoglutaric acid + L-histidinol-phosphate